Organism: Homo sapiens

Receptors in cell-cell communication lists:
- TNFRSF11B (Tumor necrosis factor receptor superfamily member 11B): listed by Baccin 2019 (via LIANA), CellTalkDB, Cellinker (via LIANA), EMBRACE (via LIANA), ICELLNET v2, LIANA consensus, LRdb, NicheNet v1, NicheNet v2, OmniPath ligrecextra, Ramilowski 2015, connectomeDB2020, iTALK; Cytokine: TNF; secreted ligand; literature supported; predicted; PMID 15799029
- GP1BA (Platelet glycoprotein Ib alpha chain): listed by Baccin 2019 (via LIANA), CellTalkDB, Cellinker (via LIANA), ConnectomeDB2025, EMBRACE (via LIANA), LRdb, NicheNet v1, NicheNet v2, OmniPath ligrecextra, Ramilowski 2015, connectomeDB2020, iTALK; secreted ligand; literature supported; stimulation; PMID 12183630, 12087105, 6336654, 15039442, 2690940, 7690774, 19286885, 24391089, 15665869, 17145710
- ITGA2B (Integrin alpha-IIb): listed by CellTalkDB, ConnectomeDB2025, EMBRACE (via LIANA), LRdb, NicheNet v1, NicheNet v2, OmniPath ligrecextra, Ramilowski 2015, connectomeDB2020, iTALK; secreted ligand; literature supported; stimulation; PMID 31035301, 1737795, 30305279
- SELP (P-selectin): listed by Baccin 2019 (via LIANA), CellTalkDB, ConnectomeDB2025, LIANA consensus, LRdb, OmniPath ligrecextra, Ramilowski 2015, iTALK; putative; PMID 16418330
- ITGAV+ITGB3: listed by Baccin 2019 (via LIANA), CellChatDB (via LIANA), CellChatDB v2, CellPhoneDB (via LIANA), CellPhoneDB v5, LIANA consensus, OmniPath ligrecextra; [this ligand] signalling; ecm-receptor; KEGG: hsa04512; Signaling by von Willebrand factor; ligand-receptor
- ITGA2B+ITGB3: listed by Baccin 2019 (via LIANA), CellChatDB (via LIANA), CellChatDB v2, Cellinker (via LIANA), LIANA consensus, OmniPath ligrecextra; [this ligand] signalling; ecm-receptor; KEGG: hsa04512; stimulation; PMID 1737795, 25297919
- ITGB3 (Integrin beta-3): listed by CellTalkDB, ConnectomeDB2025, LRdb, NicheNet v1, NicheNet v2, OmniPath ligrecextra; stimulation; PMID 2545728, 1737795, 18927433, 30305279
- SIRPA (Tyrosine-protein phosphatase non-receptor type substrate 1): listed by CellTalkDB, LIANA consensus, LRdb, OmniPath ligrecextra, Ramilowski 2015, iTALK; putative; PMID 32196115
- GP1BA+GP1BB: listed by CellPhoneDB (via LIANA), CellPhoneDB v5, LIANA consensus, OmniPath ligrecextra; Signaling by von Willebrand factor; ligand-receptor
- GP9 (Platelet glycoprotein IX): listed by Cellinker (via LIANA), ConnectomeDB2025, NicheNet v1, NicheNet v2; PMID 12361948
- GP1BA+GP1BB+GP5+GP9: listed by CellChatDB (via LIANA), CellChatDB v2, OmniPath ligrecextra; [this ligand] signalling; ecm-receptor; KEGG: hsa04512; stimulation; PMID 25297919
- GP1BB (Platelet glycoprotein Ib beta chain): listed by Cellinker (via LIANA), NicheNet v1, NicheNet v2
- GP5 (Platelet glycoprotein V): listed by Cellinker (via LIANA), NicheNet v1, NicheNet v2
- ITGA4 (Integrin alpha-4): listed by Cellinker (via LIANA), ConnectomeDB2025, LIANA consensus; inferred from the human pair; PMID 10816592
- ITGA9 (Integrin alpha-9): listed by Cellinker (via LIANA), ConnectomeDB2025, LIANA consensus; inferred from the human pair; PMID 10816592
- ITGAV (Integrin alpha-V): listed by ConnectomeDB2025, NicheNet v1, NicheNet v2; PMID 18927433
- ITGB1 (Integrin beta-1): listed by Cellinker (via LIANA), ConnectomeDB2025, LIANA consensus; inferred from the human pair; PMID 10816592
- LRP1 (Prolow-density lipoprotein receptor-related protein 1): listed by CellTalkDB, ConnectomeDB2025, LIANA consensus; inferred from the human pair; PMID 22234691
- SCARA5 (Scavenger receptor class A member 5): listed by CellTalkDB, ConnectomeDB2025, LIANA consensus; PMID 31126000
- STAB2 (Stabilin-2): listed by CellTalkDB, ConnectomeDB2025, LIANA consensus; PMID 30124466
- ADAMTS13 (A disintegrin and metalloproteinase with thrombospondin motifs 13): listed by NicheNet v2
- CLEC4M (C-type lectin domain family 4 member M): listed by ConnectomeDB2025; PMID 23529928
- COL1A1 (Collagen alpha-1(I) chain): listed by Cellinker (via LIANA)
- COL1A2 (Collagen alpha-2(I) chain): listed by Cellinker (via LIANA)
- COL3A1 (Collagen alpha-1(III) chain): listed by Cellinker (via LIANA)
- COL4A1 (Collagen alpha-1(IV) chain): listed by Cellinker (via LIANA)
- COL4A2 (Collagen alpha-2(IV) chain): listed by Cellinker (via LIANA)
- COL4A3 (Collagen alpha-3(IV) chain): listed by Cellinker (via LIANA)
- COL4A5 (Collagen alpha-5(IV) chain): listed by Cellinker (via LIANA)
- COL4A6 (Collagen alpha-6(IV) chain): listed by Cellinker (via LIANA)
- F8 (Coagulation factor VIII): listed by NicheNet v2
- ITGB5 (Integrin beta-5): listed by NicheNet v1; predicted

Ligand: VWF
Protein name: von Willebrand factor